O-GlcNAcylation in Immune Cell Activation
The Role of O-GlcNAcylation in Immune Cell Activation. Amy Qiang, et al. Front Endocrinol (Lausanne). 2021;12:596617. PMC8112354, F1

Influenza A virus challenge increases the availability of glucose and other metabolites involved in the hexosamine biosynthetic pathway (HBP), leading to increased synthesis of UDP-GlcNAc and protein O-GlcNAcylation. O-GlcNAcylation of IRF5 causes translocation from the cytoplasm to the nucleus and elevates the production of pro-inflammatory cytokines like IL-6, IL-8, IFN-β, and TNF-α.

Possible Homo sapiens genes, matched automatically to the figure's text: IRF5, TRAF6, OGA
